Automatic matches of the figure's words to Homo sapiens gene names (unchecked): PTCH1, SMO, FZD3, CTNNB1

Caption: Hedgehog signaling and Wnt signaling in the primary cilium. The binding of hedgehog to Ptch1 results in Ptch1 inhibition and Smo accumulation as Ptch1 negatively regulates Smo. The accumulation of Smo leads to the activation of Gli family members and the inhibition of Gli repressors, eventually leading to cell proliferation. If the primary cilium is absent, Smo is incapable of activating Gli proteins leading to dysfunctional hedgehog signaling and increasing the possibility of cancer formation and development. Activation of the non-canonical Wnt signaling pathway by the stimulation of Frizzled3 results in the inhibition of Dsh by Inversin, this inhibits β-catenin accumulation and ensures the maintenance of planar cell polarity. When the primary cilium is lost, it is possible that a switch from non-canonical to canonical Wnt signaling could occur, leading to β-catenin accumulation, the loss of PCP and uncontrolled cell proliferation.
Paper: Primary cilia and their role in cancer. Michael Higgins, et al. Oncol Lett. 2019 Mar;17(3):3041-3047. PMC6396132, F3
Pathway figure: Hedgehog signaling and Wnt signaling in the primary cilium
